MNXR200948: reaction in the MetaNetX namespace

Reaction: 1,2-di-(9Z,12Z-octadecadienoyl)-sn-glycero-3-phosphoethanolamine + 1-tetradecanoyl-sn-glycero-3-phosphocholine = 1-(9Z,12Z-octadecadienoyl)-sn-glycero-3-phosphoethanolamine + 1-tetradecanoyl-2-(9Z,12Z-octadecadienoyl)-sn-glycero-3-phosphocholine
Mass and charge balanced.
Compounds:
- 1,2-di-(9Z,12Z-octadecadienoyl)-sn-glycero-3-phosphoethanolamine (MNXM32566; chebi:172403), C41H74NO8P, charge 0, SMILES CCCCC/C=C\C/C=C\CCCCCCCC(=O)OC[C@H](COP(=O)([O-])OCC[NH3+])OC(=O)CCCCCCC/C=C\C/C=C\CCCCC
- 1-tetradecanoyl-sn-glycero-3-phosphocholine (MNXM60741; chebi:64489), C22H46NO7P, charge 0, SMILES CCCCCCCCCCCCCC(=O)OC[C@@H](O)COP(=O)([O-])OCC[N+](C)(C)C
- 1-(9Z,12Z-octadecadienoyl)-sn-glycero-3-phosphoethanolamine (MNXM60813; chebi:133732), C23H44NO7P, charge 0, SMILES CCCCC/C=C\C/C=C\CCCCCCCC(=O)OC[C@@H](O)COP(=O)([O-])OCC[NH3+]
- 1-tetradecanoyl-2-(9Z,12Z-octadecadienoyl)-sn-glycero-3-phosphocholine (MNXM69140; chebi:86094), C40H76NO8P, charge 0, SMILES CCCCC/C=C\C/C=C\CCCCCCCC(=O)O[C@H](COC(=O)CCCCCCCCCCCCC)COP(=O)([O-])OCC[N+](C)(C)C

The same reaction in each source database:
- Rhea 67584: 1,2-di-(9Z,12Z-octadecadienoyl)-sn-glycero-3-phosphoethanolamine + 1-tetradecanoyl-sn-glycero-3-phosphocholine = 1-(9Z,12Z-octadecadienoyl)-sn-glycero-3-phosphoethanolamine + 1-tetradecanoyl-2-(9Z,12Z-octadecadienoyl)-sn-glycero-3-phosphocholine
